Pathway figure: Diversity of NO functioning in cancer
Paper: Current Advances of Nitric Oxide in Cancer and Anticancer Therapeutics. Joel Mintz, et al. Vaccines (Basel). 2021 Feb;9(2):94. PMC7912608, F5
Candidate Homo sapiens genes, from OCR of the figure and alias matching: CXCR4, HIF1A, CTNNB1, MT-CO2, PTN
Candidate Mus musculus genes, from OCR of the figure and alias matching: Cxcr4, Hif1a, Fasl, Ctnnb1, mt-Co2, Ptn

Caption: Diversity of NO functioning in cancer. Multiple NO-mediated cancer pathways contribute to cancer growth and metastasis. Common pathways of NO-mediated mutagenesis and cancer growth, include p53 mutation, AKT upregulation, and VEGF induction, among others. Aberrant NO signaling also occurs in response to common carcinogens, including viruses, alcohol, and tobacco, suggesting that NO may lie in a common carcinogenic pathway shared by these compounds. In hormone-sensitive tumors, NO paradoxically functions to transmit the hormonal growth signals and can make the tumor hormone-insensitive.
